Ortholog: glycoside/pentoside/hexuronide:cation symporter, GPH family
KEGG ortholog K03292
Symbol: TC.GPH

## Functional classification
KEGG Orthology (KO) > Not Included in Pathway or Brite > Unclassified: signaling and cellular processes > Transport

## Genes in model organisms
Escherichia coli K-12 MG1655: yicJ, yihO, yihP
Bacillus subtilis subsp. subtilis 168: exuM, xynP
Synechocystis sp. PCC 6803: melB

## Cross-references
COG: COG2211
TC: 2.A.2
